BioModels BIOMD0000000245: Lei2001_Yeast_Aerobic_Metabolism

Organism: Saccharomyces cerevisiae
Publication: PMID 11434967
Annotated as: KEGG sce00020, KEGG sce00010, GO:0006006, GO:0006099

This the model from the article:
A biochemically structured model for Saccharomyces cerevisiae.
Lei F, Rotbøll M, Jørgensen SB. J Biotechnol. 2001 Jul 12;88(3):205-21. PMID: 11434967 ,DOI: 10.1016/S0168-1656(01)00269-3
Abstract:
A biochemically structured model for the aerobic growth of Saccharomyces cerevisiae on glucose and ethanol is presented. The model focuses on the pyruvate and acetaldehyde branch points where overflow metabolism occurs when the growth changes from oxidative to oxido-reductive. The model is designed to describe the onset of aerobic alcoholic fermentation during steady-state as well as under dynamical conditions, by triggering an increase in the glycolytic flux using a key signalling component which is assumed to be closely related to acetaldehyde. An investigation of the modelled process dynamics in a continuous cultivation revealed multiple steady states in a region of dilution rates around the transition between oxidative and oxido-reductive growth. A bifurcation analysis using the two external variables, the dilution rate, D, and the inlet concentration of glucose, S(f), as parameters, showed that a fold bifurcation occurs close to the critical dilution rate resulting in multiple steady-states. The region of dilution rates within which multiple steady states may occur depends strongly on the substrate feed concentration. Consequently a single steady state may prevail at low feed concentrations, whereas multiple steady states may occur over a relatively wide range of dilution rates at higher feed concentrations.

Compartments: environment (size 1) GO:0005576; cell (size 1) GO:0005623

Species
- Glucose [environment]: symbol s_glu; initial 15; CHEBI:17234; KEGG C00293
- Pyruvate [environment]: symbol s_pyr; initial 0; CHEBI:15361; KEGG C00022
- Acetate [environment]: symbol s_acetate; initial 0; CHEBI:40480; KEGG C00033
- Acetaldehyde [environment]: symbol s_acetald; initial 0; CHEBI:15343; KEGG C00084
- EtOH [environment]: symbol s_EtOH; initial 0; CHEBI:16236; KEGG C00469
- BM [environment]: symbol x; initial 0.002
- BM(active) [environment]: symbol a; initial 0; fixed
- BM(AcDH) [environment]: symbol AcDH; initial 0; fixed
- CO2 [environment]: initial 0; fixed; CHEBI:16526; KEGG C00011
- Red. Equ. (NADH) [environment]: symbol Red; initial 0; fixed; CHEBI:16908; KEGG C00004
- Glucose(feed) [environment]: symbol S_f; initial 15; fixed; CHEBI:17234; KEGG C00293

Reactions
1. glycolysis (composite process): Glucose [environment] => 0.978 Pyruvate [environment] + 0.178 Red. Equ. (NADH) [environment]
   modifiers: Acetaldehyde [environment] (raises the rate), BM [environment] (raises the rate)
   rate = (k_1l * s_glu / (s_glu + K_1l) + k_1h * s_glu / (s_glu + K_1h) + k_1e * s_acetald * s_glu / (s_glu * (K_1i * s_acetald + 1) + K_1e)) * x * X_a * env
   GO:0006096
2. TCA (pyruvate) (composite process): Pyruvate [environment] => 1.499 CO2 [environment] + 0.908 Red. Equ. (NADH) [environment]
   modifiers: BM [environment] (raises the rate), Glucose [environment] (lowers the rate)
   rate = k_2 * s_pyr / ((s_pyr + K_2) * (K_2i * s_glu + 1)) * x * X_a * env
   GO:0006099
3. Pyruvate Dehydrogenase: Pyruvate [environment] => 0.5 Acetaldehyde [environment] + 0.33 CO2 [environment]
   modifier: BM [environment] (raises the rate)
   rate = k_3 * s_pyr^4 / (s_pyr^4 + K_3) * x * X_a * env
   EC 1.2.4.1, EC 2.3.1.12, KEGG R00209, GO:0004738
4. Acetald. dehydrogenase: Acetaldehyde [environment] => 1.363 Acetate [environment] + 0.363 Red. Equ. (NADH) [environment]
   modifiers: BM [environment] (raises the rate), EtOH [environment]
   rate = k_4 * s_acetald / (s_acetald + K_4) * x * X_a * X_AcDH * env
   EC 1.2.1.3, KEGG R00710, GO:0004029
5. TCA (acetate) (composite process): Acetate [environment] => 1.446 CO2 [environment] + 1.066 Red. Equ. (NADH) [environment]
   modifiers: BM [environment] (raises the rate), Glucose [environment] (lowers the rate)
   rate = (k_5 * s_acetate / (s_acetate + K_5) + k_5e * s_acetate / ((s_acetate + K_5e) * (1 + K_5i * s_glu))) * x * X_a * env
   GO:0006099
6. ADH: Acetaldehyde [environment] + 0.363 Red. Equ. (NADH) [environment] <=> 1.045 EtOH [environment]
   modifier: BM [environment] (raises the rate)
   rate = k_6 * (s_acetald - k_6r * s_EtOH) / (s_acetald + K_6 + K_6e * s_EtOH) * x * X_a * env
   KEGG R00754, EC 1.1.1.1, GO:0004022
7. BM growth (gluc) (composite process): Glucose [environment] => 0.732 BM [environment] + 0.127 CO2 [environment] + 0.063 Red. Equ. (NADH) [environment]
   modifier: BM [environment]
   rate = k_7 * s_glu / (s_glu + K_7) * x * X_a * env
   GO:0008283, GO:0016049
8. BM growth (acetate) (composite process): Acetate [environment] => 0.619 BM [environment] + 0.325 CO2 [environment] + 0.214 Red. Equ. (NADH) [environment]
   modifiers: BM [environment], Glucose [environment] (lowers the rate)
   rate = k_8 * s_acetate / ((s_acetate + K_5e) * (1 + K_5i * s_glu)) * x * X_a * env
   GO:0016049, GO:0008283
9. Acdh production (translation): BM(active) [environment] => BM(AcDH) [environment]
   modifiers: BM [environment] (raises the rate), Glucose [environment] (lowers the rate), EtOH [environment] (raises the rate)
   rate = ((k_9 * s_glu / (s_glu + K_9) + k_9e * s_EtOH / (s_EtOH + K_9e)) / (K_9i * s_glu + 1) + k_9c * s_glu / (s_glu + K_9)) * X_a * x * env
   GO:0006412
10. active BM degradation (degradation): BM(active) [environment] => (nothing)
   modifiers: BM [environment] (raises the rate), Glucose [environment] (raises the rate), EtOH [environment] (raises the rate)
   rate = (k_10 * s_glu / (s_glu + K_10) + k_10e * s_EtOH / (s_EtOH + K_10e)) * X_a * x * env
   GO:0009056
11. Acdh degradation (degradation): BM(AcDH) [environment] => (nothing)
   modifier: BM [environment] (raises the rate)
   rate = k_11 * X_AcDH * x * env
   GO:0030163
12. Glucose inflow (transport): Glucose(feed) [environment] => Glucose [environment]
   rate = S_f * D * env
13. Glucose outflow (transport): Glucose [environment] => (nothing)
   rate = s_glu * D * env
14. Pyruvate outflow (transport): Pyruvate [environment] => (nothing)
   rate = s_pyr * D * env
15. Acetate outflow (transport): Acetate [environment] => (nothing)
   rate = s_acetate * D * env
16. Acetaldehyde outflow (transport): Acetaldehyde [environment] => (nothing)
   rate = s_acetald * D * env
17. EtOH outflow (transport): EtOH [environment] => (nothing)
   rate = s_EtOH * D * env
18. active BM outflow (transport): BM(active) [environment] => (nothing)
   rate = a * D * env
19. BM outflow (transport): BM [environment] => (nothing)
   rate = x * D * env
20. AcDH BM outflow (transport): BM(AcDH) [environment] => (nothing)
   rate = AcDH * D * env

Rules and equations
- a = x * X_a
- AcDH = x * X_AcDH
- d(X_a)/dt = ((0.732 * r7 + 0.619 * r8) * (1 - X_a) - r9 - r10) / (x * env)
- d(X_AcDH)/dt = (r9 - r11 - (0.732 * r7 + 0.619 * r8) * X_AcDH) / (x * env)
- qO2 = 1000 / 32 * (0.178 * r1 + 0.908 * r2 + 0.363 * r4 + 1.066 * r5 - 0.363 * r6 + 0.063 * r7 + 0.214 * r8) / (x * env)
- qCO2 = 1000 / 44.01 * (1.499 * r2 + 0.5 * r3 + 1.466 * r5 + 0.127 * r7 + 0.325 * r8) / (x * env)

Parameters
X_a = 0.1; X_AcDH = 0.0075; k_1h = 0.584 gram  per liter per hour; K_1h = 0.0116 gram  per liter; k_1l = 1.43 gram  per liter per hour; K_1l = 0.94 gram  per liter; k_1e = 47.1 gram  per liter per hour; K_1e = 0.12 gram  per liter; K_1i = 14.2 liter  per gram; k_2 = 0.501 gram  per liter per hour; K_2 = 2e-05 gram  per liter; K_2i = 0.101 liter  per gram
k_3 = 5.81 gram  per liter per hour; K_3 = 5e-07 gram  per liter; k_4 = 4.8 gram  per liter per hour; K_4 = 0.000264 gram  per liter; k_5 = 0.0104 gram  per liter per hour; K_5 = 0.0102 gram  per liter; k_5e = 0.775 gram  per liter per hour; K_5e = 0.1 gram  per liter; K_5i = 440 liter  per gram; k_6 = 2.82 gram  per liter per hour; K_6 = 0.034 gram  per liter; k_6r = 0.0125
K_6e = 0.057 gram  per liter; k_7 = 1.203 gram  per liter per hour; K_7 = 0.0101 gram  per liter; k_8 = 0.589 gram  per liter per hour; k_9 = 0.008 gram  per liter per hour; K_9 = 1e-06 gram  per liter; k_9e = 0.0751 gram  per liter per hour; K_9e = 13 gram  per liter; K_9i = 25 liter  per gram; k_9c = 0.00399 gram  per liter per hour; k_10 = 0.392 gram  per liter per hour; K_10 = 0.0023 gram  per liter
k_10e = 0.00339 gram  per liter per hour; K_10e = 0.0018 gram  per liter; k_11 = 0.02 gram  per liter per hour; D (Dilutionrate) = 0.1 per hour